Reaction catalysed:
- 1-O-(trans-sinapoyl)-beta-D-glucose + (S)-malate = sinapoyl (S)-malate + D-glucose
Rhea reactions: 1-O-(trans-sinapoyl)-beta-D-glucose + (S)-malate = sinapoyl (S)-malate + D-glucose (RHEA:12625)

Swiss-Prot proteins (1 in 1 organisms):
- Arabidopsis thaliana (Mouse-ear cress): SCPL8 (Q8RUW5)

This is EC 2.3.1.92, sinapoylglucose--malate O-sinapoyltransferase.
Class: Transferases (EC 2.-.-.-) > Acyltransferases (EC 2.3.-.-) > Transferring groups other than amino-acyl groups (EC 2.3.1.-)
